MNXR107701: gamma-glutamylcysteine:NADP+ oxidoreductase

Reaction: H(+) + NADP(+) + 2 gamma-L-glutamyl-L-cysteine = Bis-gamma-glutamylcystine + NADPH
Mass and charge balanced.
EC numbers: 1.8.1.13 (bis-gamma-glutamylcystine reductase)

The same reaction in each source database:
- KEGG R02742 (gamma-glutamylcysteine:NADP+ oxidoreductase): 2 gamma-L-Glutamyl-L-cysteine + NADP+ <=> Bis-gamma-glutamylcystine + NADPH + H+
- MetaCyc 1.6.4.9-RXN: 2 gamma-L-glutamyl-L-cysteine + NADP+ <= H+ + bis-gamma-glutamylcystine + NADPH
- Rhea 11980: 2 gamma-L-glutamyl-L-cysteine + NADP(+) = bis-gamma-glutamylcystine + NADPH + H(+)
- ModelSEED rxn01980 (gamma-glutamylcysteine:NADP+ oxidoreductase; NADPH2:bis-gamma-glutamylcysteine oxidoreductase; NADPH:bis-gamma-glutamylcystine oxidoreductase; R02742; bis-gamma-glutamylcystine reductase): NADP + 2 gamma-Glutamylcysteine = NADPH + H+ + Bis-gamma-glutamylcystine
